Caption: Biosynthetic delivery of apical proteins in polarized MDCK cells.The indirect routes taken by newly synthesized raft-associated and glycan-dependent proteins are shown in this model of a polarized MDCK cell (TJ are tight junctions). HRP-WGA-mediated ablation of apical early endosomes (AEEs) blocks apical delivery of the lipid raft-associated protein HA, but has no effect on delivery of newly synthesized MUC1 or endolyn. Expression of the MyoVb tail fragment in the apical recycling endosome (ARE) blocks apical delivery of MUC1 and endolyn, but has no effect on HA.
Paper: MUC1 traverses apical recycling endosomes along the biosynthetic pathway in polarized MDCK cells. Polly E. Mattila, et al. Biol Chem. ;390(7):551-556. PMC3625034, F4
Pathway figure: Biosynthetic delivery of apical proteins in polarized MDCK cells.The indirect routes taken by newly synthesized raft-associated and glycan-dependent proteins are shown in this model of a polarized MDCK cell (TJ are tight junctions)
